A biochemical reaction

[Equation]
(R)-4-Dehydropantoate + NAD+ + H2O <=> (R)-3,3-Dimethylmalate + NADH + H+

[Compounds]
- H2O (C00001, H2O)
- NAD+ (C00003, C21H28N7O14P2)
- NADH (C00004, C21H29N7O14P2)
- H+ (C00080, H)
- (R)-4-Dehydropantoate (C01053, C6H10O4)
- (R)-3,3-Dimethylmalate (C01088, C6H10O5)

[Substrate-product pairs]
- NAD+ / NADH (RC00001)
- (R)-4-Dehydropantoate / (R)-3,3-Dimethylmalate (RC00873)

[Pathways]
- Pantothenate and CoA biosynthesis (map00770)

The reaction described above: (R)-4-dehydropantoate:NAD+ 4-oxidoreductase
KEGG reaction R03198

[Enzymes]
- (R)-dehydropantoate dehydrogenase (EC 1.2.1.33)

[Cross-references]
- RHEA: 19352
